phospholipid biosynthesis I

Organism: Mycoplasma genitalium G37
Source: MgenCyc 16.0

Identifier: PHOSLIPSYN_PWY
Pathway class: Pathway
